Possible Homo sapiens genes, matched automatically to the figure's text: ABCB4, APOE, LPL, ACAT2, APOO, LCAT

Caption: Plant sterol and cholesterol metabolism. Dietary lipids, biliary cholesterol, and bile acids are incorporated into mixed micelles in the intestinal lumen. Competition between plant sterols and free cholesterol during digestion causes a reduction in cholesterol solubilization and increases cholesterol excretion in feces. Free cholesterol and free plant sterols are absorbed through the NPC1L1 transporter, while other lipids are taken up into the enterocyte by facilitated diffusion at the brush border. Plant sterol absorption is controlled by ABCG5/8, which acts as an efflux pump to export free sterols from enterocytes back into the intestinal lumen. Alternatively, plant sterols may also be packed into lipoproteins in a similar way as cholesterol. After intestinal uptake, dietary and biliary free cholesterol (and some free plant sterols) are normally esterified by ACAT-2, incorporated into chylomicrons, and secreted into the lymph. Unesterified cholesterol is secreted back to the intestinal lumen by ABCG5/8. Chylomicrons reach the circulation and deliver free fatty acids to peripheral tissues through the activity of LPL. Chylomicron remnants undergo hepatic uptake, where they contribute to the formation of VLDL along with cholesterol esters (synthesized through the HMG CoA pathway) and TAG (synthesized through the malonyl-CoA pathway). Once plant sterols reach the liver, they can also be returned to the intestine by ABCG5/8 transporters at the hepatobiliary interface. VLDL particles are secreted into the bloodstream and give rise to LDL particles. LDL distributes cholesterol and plant sterols to tissues and undergoes hepatic uptake through LDL receptors (LDLr). However, LDL particles may infiltrate the endothelial intima where they undergo oxidative and enzymatic modification. Uptake of modified LDL by intima macrophages leads to the formation of foam cells and fatty streaks. The atherosclerotic process may be attenuated by HDL, as it promotes cholesterol efflux from other tissues by LCAT, and also from the macrophages. HDL is recognized by SRB1 receptors in the liver and deliver cholesterol (or plant sterols) for biliary excretion, keeping the “cholesterol reverse transport” cycle. Hepatic cholesterol homeostasis is controlled by several sensors. Decreased levels of cholesterol esters activate SREBP-2, which upregulates HMG CoA reductase, increases LDL receptor (LDLr) expression, and induces expression of PCSK9, that after secretion binds to LDLr on the hepatocyte surface, forming a complex PCSK9–LDLr, which is internalized and undergoes degradation. On the other hand, increased levels of cholesterol in hepatocytes leads to activation of LXR and FXR, which upregulate expression of enzymes and transporters involved with biliary excretion. Activation of LXR in enterocytes leads to luminal excretion of cholesterol and facilitates intestinal HDL synthesis. For details on lipid metabolism see Ref. [,,]. Abbreviations: ABCA1, ATP-binding cassette, subfamily A, member 1; ABCG1, ATP-binding cassette, subfamily G, member 1; ABCG5, ATP-binding cassette, subfamily G, member 5; ABCG8, ATP-binding cassette, subfamily G, member 8; ACAT2, acetyl-CoA acetyltransferase 2; CE, cholesterol ester; CM, chylomicron; DAG, diacylglycerol; DGAT2, diacylglycerol O-acyltransferase 2; FFA, free fatty acids; FXR, farnesoid X receptor; HMG Coa-Reductase, 3-hydroxy-3-methyl-glutaryl-coenzyme A reductase; HDL, high-density lipoprotein; LCAT, lecithin-cholesterol acyltransferase; LPL, lipoprotein lipase; LXR, liver X receptor, NPC1L1, Niemann–Pick C1 like 1; PCSK9, proprotein convertase subtilisin/kexin type 9; SBR1, Scavenger receptor class B member 1; SREBP-2, sterol regulatory element-binding transcription factor 2; TAG, triacylglycerol; and VLDL, very low density lipoprotein.
Paper: Cardiovascular Disease Prevention: The Earlier the Better? A Review of Plant Sterol Metabolism and Implications of Childhood Supplementation. Bianca Scolaro, et al. Int J Mol Sci. 2020 Jan;21(1):128. PMC6981772, Figure 2
Pathway figure: Plant sterol and cholesterol metabolism
